Organism: Streptococcus suis (strain 05ZYH33)

Member: Probable tRNA sulfurtransferase, gene thiI (SSU05_0777), UniProt A4VUF4, EC 2.8.1.4
  [ThiI sulfur-carrier protein]-S-sulfanyl-L-cysteine + a uridine in tRNA + 2 reduced [2Fe-2S]-[ferredoxin] + ATP + H(+) = [ThiI sulfur-carrier protein]-L-cysteine + a 4-thiouridine in tRNA + 2 oxidized [2Fe-2S]-[ferredoxin] + AMP + diphosphate [RHEA:24176]
  [ThiS sulfur-carrier protein]-C-terminal Gly-Gly-AMP + S-sulfanyl-L-cysteinyl-[cysteine desulfurase] + AH2 = [ThiS sulfur-carrier protein]-C-terminal-Gly-aminoethanethioate + L-cysteinyl-[cysteine desulfurase] + A + AMP + 2 H(+) [RHEA:43340]
  Location: Cytoplasm
  Function: Catalyzes the ATP-dependent transfer of a sulfur to tRNA to produce 4-thiouridine in position 8 of tRNAs, which functions as a near-UV photosensor. Also catalyzes the transfer of sulfur to the sulfur carrier protein ThiS, forming ThiS-thiocarboxylate. This is a step in the synthesis of thiazole, in the thiamine biosynthesis pathway. The sulfur is donated as persulfide by IscS.
  Evidence for the pathway: by sequence model

Sub-pathway: 4-methyl-5-(2-phosphoethyl)-thiazole from 5-(2-hydroxyethyl)-4-methylthiazole
Step 1 of 1: Hydroxyethylthiazole kinase, gene thiM (SSU05_0734), UniProt A4VUB1, EC 2.7.1.50
  5-(2-hydroxyethyl)-4-methylthiazole + ATP = 4-methyl-5-(2-phosphooxyethyl)-thiazole + ADP + H(+) [RHEA:24212]
  Cofactors: Mg(2+)
  Evidence for the pathway: by sequence model

Pathway: thiamine diphosphate biosynthesis (cofactor biosynthesis) in Streptococcus suis (strain 05ZYH33).
